Asb4 (MGI:MGI:1929751)
GO-CAM causal activity model. Organism: Mus musculus.

Annotated activities:
- Asb4 has ubiquitin protein ligase activity [direct assay: PMID 17636018]